SELL
Organism: Homo sapiens
Source: CellChatDB, pathway

Members (5):
1. CD34, GLYCAM1, MADCAM1, PODXL, SELL